Albendazole
Gallus gallus, Comparative Toxicogenomics Database, MeSH D015766

Albendazole results in increased expression of mRNA:
- CYP1A1 (PMID 16714371)

Albendazole results in increased expression of protein:
- CYP1A1 (PMID 16714371)

Interactions in context:
- Albendazole promotes the reaction [CYP1A1 protein affects the metabolism of Arachidonic Acid] (PMID 16714371)
